Relations of Homo sapiens HMGB1P10 in Comparative Toxicogenomics Database, through Pathway Commons

HMGB1P10 is affected by isobutanol [PMID 29432896]; methylparaben [PMID 31745603]; temozolomide [PMID 31758290].